Pathway figure: Autophagy on ferroptosis
Paper: Role of ferroptosis on tumor progression and immunotherapy. Deting Gong, et al. Cell Death Discov. 2022;8:427. PMC9605952, F3
Automatic matches of the figure's words to Homo sapiens gene names (unchecked): COPZ1, NCOA4, ATG7, ATG5, HIF1A, GPX4
Automatic matches of the figure's words to Mus musculus gene names (unchecked): Copz1, Ncoa4, Atg7, Atg5, Hif1a, Gpx4

Caption: NCOA4 induces ferritin autophagic degradation leading to the release of iron, which in turn facilitates ferroptosis, while COPZ1 inhibits NCOA4/ferritin pathway. Ferritin could be embedded into multivesicular bodies and traffic out of cells as exosome leading to reduced intracellular iron levels and ferroptosis resistance. In response to inducers, p62-mediated FPN1 or ARNTL autophagic degradation, which in turn promote sensitivity of ferroptosis. Although ferritinophagy is triggered in response to inducers including RSL3, Fin56, DAT etc, the mechanism is unclear.
